Automatic matches of the figure's words to Homo sapiens gene names (unchecked): PLAG1, IGF2, IGF1R, IRS1

Caption: Molecular mechanisms involved in PLAG1 regulation in OC cells. PLAG1 activates the IGF2 signaling pathway in OC by upregulating IGF2, IGF1R and IRS1 and by accelerating migration and invasion, as well as repressing chemosensitivity of OC cells. PLAG1, pleomorphic adenoma gene 1; IGF2, insulin-like growth factor-2; IGF1R, insulin-like growth factor 1 receptor; IRS1, insulin receptor substrate 1; OC, ovarian cancer.
Paper: PLAG1 silencing promotes cell chemosensitivity in ovarian cancer via the IGF2 signaling pathway. Wei Huang, et al. Int J Mol Med. 2020 Mar;45(3):703-714. PMC7015041, Figure 8
Pathway figure: Molecular mechanisms involved in PLAG1 regulation in OC cells
